Characterization of a novel Beta-alanine biosynthetic pathway consisting of promiscuous metabolic enzymes
Characterization of a novel β-alanine biosynthetic pathway consisting of promiscuous metabolic enzymes. Nadia Perchat, et al. J Biol Chem. 2022 Jul;298(7):102067. PMC9213253, F1

The synthesis of β-alanine.A, CoA synthesis in prokaryotes. B, hypothetical alternative route for β-alanine synthesis in ADP1. 1: l-aspartate kinase (LysC); 2: l-aspartate semialdehyde dehydrogenase (Asd); 3: l-2,4-diaminobutyrate aminotransferase (Dat); and 4: l-2,4-diaminobutyrate decarboxylase (Ddc). Reactions indicated in dotted lines are unknown. ADP1, Acinetobacter baylyi ADP1; DAB, 2,4-diaminobutyrate; DAP, 1,3-diaminopropane.
